Crosstalk between the p53 and sphingolipid pathways.The complex interplay of p53 with key enzymes of the sphingolipid metabolic pathway in modulating DDR is shown above
Dysregulation of lysophospholipid signaling by p53 in malignant cells and the tumor microenvironment. Sue Chin Lee, et al. Cell Signal. ;78:109850-109850. PMC7967251, Fig. 2

Crosstalk between the p53 and sphingolipid pathways.The complex interplay of p53 with key enzymes of the sphingolipid metabolic pathway in modulating DDR is shown above. The dotted red line represents the feedback mechanism between p53, CerS6 and C16-ceramide to amplify the stress signals in response to metabolic or genotoxic stress. The orange dotted line represents inhibition of caspase-2 by Chk1 in p53-mutant cancer cell lines, and the green dotted box depicts that cellular outcome (survival, growth arrest or apoptosis) is dependent on the magnitude of DNA damage, extent of p53 activation and levels of ACER2 expression in cells.

Automatic matches of the figure's words to Homo sapiens gene names (unchecked): CERS6, ATM, ATR, CERS5, ACER2, ASAH1, SPHK1
